Possible Homo sapiens genes, matched automatically to the figure's text: TRAF6, MYD88, STAT1, JUNB

Caption: Diagrammatic representation of intracellular pathways that lead to the production of IL-12p40 and the mechanisms of azithromycin (AZM) to inhibit the expression of IL-12p40 upon the stimulation of LPS/IFN-γ. (A) Inflammatory stimulation leads to the activation of various signal transduction cascades in cells. Binding of LPS and toll-like receptor (TLR)-4 activates NF-κB. Soon after occurring LPS/TLR-4 signaling, IKB is degraded in this process. Subsequently, NF-κB translocates into the nucleus, and binds to its binding motif in promoter region of IL-12p40. Moreover, LPS/TLR-4 signaling results in the activation of MAPK pathway, which leads to the phosphorylation of activator protein (AP)-1, such as JunB. Phosphorylated AP-1 binds to its binding motif in the promoter. Binding of IFN-γ and its receptor activates JAK-STAT pathways, and other pathways, such as PI3K and Pyk2. Activated STAT1 phosphorylates ICSBP. In this cellular activation process, calcium influx is induced, and elevated intracellular concentration of calcium activates calcineurin. Then, NFAT is dephosphorylated by activated calcineurin, and subsequently translocates into the nucleus. NFAT heterodimerizes with ICSBP, and this heterodimer binds to the binding motif in promoter. Activated PI3K and Pyk2 also activate the MAPK pathway. (B) In the presence of AZM, the phosphorylation of ICSBP and JunB is inhibited. This inhibition results in the reduced binding capacity of ICSBP/NFAT and JunB to their DNA binding motif in the IL-12p40 promoter, and IL-12p40 gene expression is suppressed. It was also reported that AZM inhibits NF-κB pathway by reducing the degradation of IKB (reference 23). Abbreviations: ICSBP, interferon consensus sequence binding protein; IKB, inhibitor of κB; JAK, Janus kinase; MAPK, mitogen activated protein kinase; MyD88, myeloid differentiation primary response gene 88; NFAT, nuclear factor of activated T-cells; NF-κB, nuclear factor-κB; PI3K, phosphatidylinositol 3-kinase, Pyk2, calcium-dependent tyrosine kinase; STAT1, signal transducer and activator of transcription 1; TAK1, transforming growth factor-beta-activated kinase 1; TRA6, TNF receptor-associated factor 6.
Paper: Azithromycin suppresses interleukin-12p40 expression in lipopolysaccharide and interferon-γ stimulated macrophages. Keiko Yamauchi, et al. Int J Biol Sci. 2009;5(7):667-678. PMC2773416, Figure 6
Pathway figure: Diagrammatic representation of intracellular pathways that lead to the production of IL-12p40 and the mechanisms of azithromycin (AZM) to inhibit the expression of IL-12p40 upon the stimulation of LPS/IFNG
